Candidate Homo sapiens genes, from OCR of the figure and alias matching: CREBBP, RAD21, PRKDC, PCNA, CDK2, CDK7, DBF4, REL
Candidate Mus musculus genes, from OCR of the figure and alias matching: Crebbp, Rad21, Prkdc, Smad4, Esp1, Pcna, Cdk2, Cdk7, tp, rh, Dbf4, Smad3, Apk, ple, Myt1, Rel

Caption: miR-15/107 family targeted genes in cell cycle KEGG pathway calculated by miRPath v3.0 web-server. Green box: regular genes. Yellow box: genes regulated by single miRNA. Orange box: genes regulated by multiple miRNAs
Paper: Interpreting the MicroRNA-15/107 family: interaction identification by combining network based and experiment supported approach. Si Wang, et al. BMC Med Genet. 2019;20:96. PMC6544937, F5
Pathway figure: miR-15/107 family targeted genes in cell cycle KEGG pathway calculated by miRPath v3.0 web-server
